CDP-3,6-dideoxy-D-mannose biosynthesis in Salmonella typhi

Class: Nucleotide-sugar biosynthesis

Sub-pathway: CDP-3,6-dideoxy-D-mannose from CTP and alpha-D-glucose 1-phosphate
Step 1 of 5: Glucose-1-phosphate cytidylyltransferase, gene rfbF (STY2302), UniProt Q8Z5I4, EC 2.7.7.33
  alpha-D-glucose 1-phosphate + CTP + H(+) = CDP-D-glucose + diphosphate [RHEA:18213] PMID:15634670
  Cofactors: Mg(2+)
  Function: Involved in the biosynthesis of the tyvelose, a 3,6-dideoxyhexose found in the O-antigen of the surface lipopolysaccharides. It catalyzes the transfer of a CMP moiety from CTP to glucose 1-phosphate. This enzyme can utilize either CTP or UTP as the nucleotide donor.
Step 4 of 5: CDP-paratose synthase, gene rfbS (STY2299), UniProt P14168, EC 1.1.1.342
  CDP-alpha-D-paratose + NADP(+) = CDP-4-dehydro-3,6-dideoxy-alpha-D-glucose + NADPH + H(+) [RHEA:34567]
  Function: Catalyzes synthesis of paratose and tyvelose, unusual 3,6-dideoxyhexose sugars that form part of the O-antigen in the lipopolysaccharides of several enteric bacteria.
Step 5 of 5: CDP-paratose 2-epimerase, gene rfbE (STY2298), UniProt P14169, EC 5.1.3.10
  CDP-alpha-D-paratose = CDP-3,6-dideoxy-alpha-D-mannose [RHEA:21656]
  Cofactors: NAD(+)
